Organism: Homo sapiens
Source: CollecTRI2
Regulator class: candidate transcription cofactor
Content: signed links from curated resources and from text mining of abstracts (ExTRI2); counts in brackets are statements of an increase or a decrease

Activated targets (3):
- RFWD3 (ring finger and WD repeat domain 3): ExTRI2; PMID 33044890
- CCNA2 (cyclin A2): ExTRI2; PMID 28569402
- CDK2 (cyclin dependent kinase 2): ExTRI2; PMID 28569402

Regulator: LRWD1 (leucine rich repeats and WD repeat domain containing 1)
